Reaction: Arachidonate + Albumin <-> Arachidonic acid-albumin complex (SABIO-RK)

Mus musculus: enzyme, Alb (P07724). Source: Mouse alpha 1-fetoprotein and albumin. A comparison of their binding properties with estrogen and fatty acid ligands (PMID 6169710).
  - Arachidonate + Albumin => Arachidonic acid-albumin complex; tissue fetal serum